4-hydroxy-3-methylbut-2-enyl diphosphate reductase
Rhea reaction RHEA:24825 (part 1 of 2)

Enzyme classification: EC 1.17.7.4, 4-hydroxy-3-methylbut-2-enyl diphosphate reductase
Equation: dimethylallyl diphosphate + 2 oxidized [2Fe-2S]-[ferredoxin] + H2O = (2E)-4-hydroxy-3-methylbut-2-enyl diphosphate + 2 reduced [2Fe-2S]-[ferredoxin] + 2 H(+)
Participants:
- dimethylallyl diphosphate [prenyl diphosphate(3−)]: CHEBI:57623; formula C5H9O7P2, charge -3; SMILES CC(C)=CCOP(=O)([O-])OP(=O)([O-])[O-]
- H2O [water]: CHEBI:15377; formula H2O, charge 0; SMILES O
- 2 x oxidized [2Fe-2S]-[ferredoxin]: GENERIC:10000; reactive part [2Fe-2S](2+) (CHEBI:33737)
- (2E)-4-hydroxy-3-methylbut-2-enyl diphosphate [(2E)-4-hydroxy-3-methylbut-2-enyl diphosphate(3−)]: CHEBI:128753; formula C5H9O8P2, charge -3; SMILES C/C(=C\COP(=O)([O-])OP(=O)([O-])[O-])CO
- 2 x reduced [2Fe-2S]-[ferredoxin]: GENERIC:10001; reactive part [2Fe-2S](1+) (CHEBI:33738)
- 2 x H(+) [hydron]: CHEBI:15378; formula H, charge 1; SMILES [H+]
Reaction SMILES (left to right): CC(C)=CCOP(=O)([O-])OP(=O)([O-])[O-].S1[Fe+]S[Fe+]1.S1[Fe+]S[Fe+]1.[H]O[H]>>C/C(=C\COP(=O)([O-])OP(=O)([O-])[O-])CO.S1[Fe]S[Fe+]1.S1[Fe]S[Fe+]1.[H+].[H+]
Status: approved, chemically balanced.
Gene Ontology function: GO:0051745 4-hydroxy-3-methylbut-2-enyl diphosphate reductase activity
Cross-references: EcoCyc RXN0-884; MetaCyc RXN0-884; KEGG R08210

Enzymes curated in Swiss-Prot (442 proteins, 435 organisms):
- Aquifex aeolicus (strain VF5): ispH, 4-hydroxy-3-methylbut-2-enyl diphosphate reductase (O67625; experimental; PMID:12482608)
- Escherichia coli (strain K12): ispH, 4-hydroxy-3-methylbut-2-enyl diphosphate reductase (P62623; experimental; PMID:12198182, PMID:12571359, PMID:12706830)
- Plasmodium falciparum (isolate 3D7): LytB, 4-hydroxy-3-methylbut-2-enyl diphosphate reductase, apicoplast (Q8I295; experimental; PMID:16289098)
- Acaryochloris marina (strain MBIC 11017): ispH, 4-hydroxy-3-methylbut-2-enyl diphosphate reductase (B0C4N8; by sequence model)
- Acidithiobacillus ferrooxidans (strain ATCC 23270 / DSM 14882 / CIP 104768 / NCIMB 8455) (Ferrobacillus ferrooxidans (strain ATCC 23270)): ispH, 4-hydroxy-3-methylbut-2-enyl diphosphate reductase (B7JBD6; by sequence model)
- Acidithiobacillus ferrooxidans (strain ATCC 53993 / BNL-5-31) (Leptospirillum ferrooxidans (ATCC 53993)): ispH, 4-hydroxy-3-methylbut-2-enyl diphosphate reductase (B5ERJ7; by sequence model)
- Acidothermus cellulolyticus (strain ATCC 43068 / DSM 8971 / 11B): ispH, 4-hydroxy-3-methylbut-2-enyl diphosphate reductase (A0LW20; by sequence model)
- Acinetobacter baumannii (strain AB0057): ispH, 4-hydroxy-3-methylbut-2-enyl diphosphate reductase (B7IAU0; by sequence model)
- Acinetobacter baumannii (strain AB307-0294): ispH, 4-hydroxy-3-methylbut-2-enyl diphosphate reductase (B7GVR1; by sequence model)
- Acinetobacter baumannii (strain ACICU): ispH, 4-hydroxy-3-methylbut-2-enyl diphosphate reductase (B2HZW3; by sequence model)
- Acinetobacter baumannii (strain ATCC 17978 / DSM 105126 / CIP 53.77 / LMG 1025 / NCDC KC755 / 5377): ispH, 4-hydroxy-3-methylbut-2-enyl diphosphate reductase (A3M9H2; by sequence model)
- Acinetobacter baumannii (strain AYE): ispH, 4-hydroxy-3-methylbut-2-enyl diphosphate reductase (B0V8K4; by sequence model)
- Acinetobacter baumannii (strain SDF): ispH, 4-hydroxy-3-methylbut-2-enyl diphosphate reductase (B0VQ53; by sequence model)
- Acinetobacter baylyi (strain ATCC 33305 / BD413 / ADP1): ispH, 4-hydroxy-3-methylbut-2-enyl diphosphate reductase (Q9RBJ0; by sequence model)
- Actinobacillus pleuropneumoniae serotype 3 (strain JL03): ispH, 4-hydroxy-3-methylbut-2-enyl diphosphate reductase (B0BRB3; by sequence model)
- Actinobacillus pleuropneumoniae serotype 5b (strain L20): ispH, 4-hydroxy-3-methylbut-2-enyl diphosphate reductase (A3N2G8; by sequence model)
- Actinobacillus pleuropneumoniae serotype 7 (strain AP76): ispH, 4-hydroxy-3-methylbut-2-enyl diphosphate reductase (B3GYK1; by sequence model)
- Actinobacillus succinogenes (strain ATCC 55618 / DSM 22257 / CCUG 43843 / 130Z): ispH, 4-hydroxy-3-methylbut-2-enyl diphosphate reductase (A6VQH8; by sequence model)
- Aeromonas hydrophila subsp. hydrophila (strain ATCC 7966 / DSM 30187 / BCRC 13018 / CCUG 14551 / JCM 1027 / KCTC 2358 / NCIMB 9240 / NCTC 8049): ispH, 4-hydroxy-3-methylbut-2-enyl diphosphate reductase (A0KG42; by sequence model)
- Aeromonas salmonicida (strain A449): ispH, 4-hydroxy-3-methylbut-2-enyl diphosphate reductase (A4SIX8; by sequence model)
- Agrobacterium fabrum (strain C58 / ATCC 33970) (Agrobacterium tumefaciens (strain C58)): ispH, 4-hydroxy-3-methylbut-2-enyl diphosphate reductase (P58673; by sequence model)
- Alcanivorax borkumensis (strain ATCC 700651 / DSM 11573 / NCIMB 13689 / SK2): ispH, 4-hydroxy-3-methylbut-2-enyl diphosphate reductase (Q0VSD8; by sequence model)
- Aliivibrio fischeri (strain ATCC 700601 / ES114) (Vibrio fischeri): ispH, 4-hydroxy-3-methylbut-2-enyl diphosphate reductase (Q5E7N1; by sequence model)
- Aliivibrio fischeri (strain MJ11) (Vibrio fischeri): ispH, 4-hydroxy-3-methylbut-2-enyl diphosphate reductase (B5FA63; by sequence model)
- Aliivibrio salmonicida (strain LFI1238) (Vibrio salmonicida (strain LFI1238)): ispH, 4-hydroxy-3-methylbut-2-enyl diphosphate reductase (B6ENC7; by sequence model)
- Alkaliphilus metalliredigens (strain QYMF): ispH, 4-hydroxy-3-methylbut-2-enyl diphosphate reductase (A6TRF9; by sequence model)
- Alkaliphilus oremlandii (strain OhILAs) (Clostridium oremlandii (strain OhILAs)): ispH, 4-hydroxy-3-methylbut-2-enyl diphosphate reductase (A8MFE2; by sequence model)
- Anaeromyxobacter sp. (strain Fw109-5): ispH, 4-hydroxy-3-methylbut-2-enyl diphosphate reductase (A7HCQ8; by sequence model)
- Anaeromyxobacter sp. (strain K): ispH, 4-hydroxy-3-methylbut-2-enyl diphosphate reductase (B4UEK4; by sequence model)
- Anaplasma marginale (strain Florida): ispH, 4-hydroxy-3-methylbut-2-enyl diphosphate reductase (B9KIX9; by sequence model)
- Anaplasma marginale (strain St. Maries): ispH, 4-hydroxy-3-methylbut-2-enyl diphosphate reductase (Q5PAE7; by sequence model)
- Anoxybacillus flavithermus (strain DSM 21510 / WK1): ispH, 4-hydroxy-3-methylbut-2-enyl diphosphate reductase (B7GH78; by sequence model)
- Arabidopsis thaliana (Mouse-ear cress): ISPH, 4-hydroxy-3-methylbut-2-enyl diphosphate reductase, chloroplastic (Q94B35; curator inference; PMID:15863698)
- Aromatoleum aromaticum (strain DSM 19018 / LMG 30748 / EbN1) (Azoarcus sp. (strain EbN1)): ispH, 4-hydroxy-3-methylbut-2-enyl diphosphate reductase (Q5P224; by sequence model)
- Azoarcus olearius: ispH, 4-hydroxy-3-methylbut-2-enyl diphosphate reductase (A1K4R4; by sequence model)
- Azobacteroides pseudotrichonymphae genomovar. CFP2: ispH, 4-hydroxy-3-methylbut-2-enyl diphosphate reductase (B6YQB8; by sequence model)
- Azotobacter vinelandii (strain DJ / ATCC BAA-1303): ispH, 4-hydroxy-3-methylbut-2-enyl diphosphate reductase (C1DPH8; by sequence model)
- Bacillus anthracis: ispH, 4-hydroxy-3-methylbut-2-enyl diphosphate reductase (Q81LU9; by sequence model)
- Bacillus anthracis (strain A0248): ispH, 4-hydroxy-3-methylbut-2-enyl diphosphate reductase (C3P8J4; by sequence model)
- Bacillus anthracis (strain CDC 684 / NRRL 3495): ispH, 4-hydroxy-3-methylbut-2-enyl diphosphate reductase (C3LKW7; by sequence model)
- Bacillus cereus (strain 03BB102): ispH, 4-hydroxy-3-methylbut-2-enyl diphosphate reductase (C1ESI2; by sequence model)
- Bacillus cereus (strain AH187): ispH, 4-hydroxy-3-methylbut-2-enyl diphosphate reductase (B7HPI8; by sequence model)
- Bacillus cereus (strain AH820): ispH, 4-hydroxy-3-methylbut-2-enyl diphosphate reductase (B7JN13; by sequence model)
- Bacillus cereus (strain ATCC 10987 / NRS 248): ispH, 4-hydroxy-3-methylbut-2-enyl diphosphate reductase (Q730P8; by sequence model)
- Bacillus cereus (strain B4264): ispH, 4-hydroxy-3-methylbut-2-enyl diphosphate reductase (B7HCR2; by sequence model)
- Bacillus cereus (strain G9842): ispH, 4-hydroxy-3-methylbut-2-enyl diphosphate reductase (B7IYD9; by sequence model)
- Bacillus cereus (strain Q1): ispH, 4-hydroxy-3-methylbut-2-enyl diphosphate reductase (B9IY56; by sequence model)
- Bacillus cereus (strain ZK / E33L): ispH, 4-hydroxy-3-methylbut-2-enyl diphosphate reductase (Q634Q0; by sequence model)
- Bacillus cytotoxicus (strain DSM 22905 / CIP 110041 / 391-98 / NVH 391-98): ispH, 4-hydroxy-3-methylbut-2-enyl diphosphate reductase (A7GSY4; by sequence model)
- Bacillus licheniformis (strain ATCC 14580 / DSM 13 / JCM 2505 / CCUG 7422 / NBRC 12200 / NCIMB 9375 / NCTC 10341 / NRRL NRS-1264 / Gibson 46): ispH, 4-hydroxy-3-methylbut-2-enyl diphosphate reductase (Q65H97; by sequence model)
- Bacillus mycoides (strain KBAB4) (Bacillus weihenstephanensis): ispH, 4-hydroxy-3-methylbut-2-enyl diphosphate reductase (A9VHR7; by sequence model)
- Bacillus pumilus (strain SAFR-032): ispH, 4-hydroxy-3-methylbut-2-enyl diphosphate reductase (A8FFA1; by sequence model)
- Bacillus subtilis (strain 168): ispH, 4-hydroxy-3-methylbut-2-enyl diphosphate reductase (P54473; by sequence model)
- Bacillus thuringiensis (strain Al Hakam): ispH, 4-hydroxy-3-methylbut-2-enyl diphosphate reductase (A0RIR1; by sequence model)
- Bacillus thuringiensis subsp. konkukian (strain 97-27): ispH, 4-hydroxy-3-methylbut-2-enyl diphosphate reductase (Q6HDN0; by sequence model)
- Bacillus velezensis (strain DSM 23117 / BGSC 10A6 / LMG 26770 / FZB42) (Bacillus amyloliquefaciens subsp. plantarum): ispH, 4-hydroxy-3-methylbut-2-enyl diphosphate reductase (A7Z6T1; by sequence model)
- Bacteroides fragilis (strain ATCC 25285 / DSM 2151 / CCUG 4856 / JCM 11019 / LMG 10263 / NCTC 9343 / Onslow / VPI 2553 / EN-2): ispH, 4-hydroxy-3-methylbut-2-enyl diphosphate reductase (Q5L9K3; by sequence model)
- Bacteroides fragilis (strain YCH46): ispH, 4-hydroxy-3-methylbut-2-enyl diphosphate reductase (Q64PU1; by sequence model)
- Bacteroides thetaiotaomicron (strain ATCC 29148 / DSM 2079 / JCM 5827 / CCUG 10774 / NCTC 10582 / VPI-5482 / E50): ispH, 4-hydroxy-3-methylbut-2-enyl diphosphate reductase (Q8A625; by sequence model)
- Bartonella bacilliformis (strain ATCC 35685 / KC583 / Herrer 020/F12,63): ispH, 4-hydroxy-3-methylbut-2-enyl diphosphate reductase (A1URX2; by sequence model)
- Bartonella henselae (strain ATCC 49882 / DSM 28221 / CCUG 30454 / Houston 1) (Rochalimaea henselae): ispH, 4-hydroxy-3-methylbut-2-enyl diphosphate reductase (Q6G4C5; by sequence model)
- Bartonella quintana (strain Toulouse) (Rochalimaea quintana): ispH, 4-hydroxy-3-methylbut-2-enyl diphosphate reductase (Q6G0C9; by sequence model)
- Bartonella tribocorum (strain DSM 28219 / CCUG 45778 / CIP 105476 / IBS 506): ispH, 4-hydroxy-3-methylbut-2-enyl diphosphate reductase (A9IQQ9; by sequence model)
- Baumannia cicadellinicola subsp. Homalodisca coagulata: ispH, 4-hydroxy-3-methylbut-2-enyl diphosphate reductase (Q1LSS7; by sequence model)
- Beijerinckia indica subsp. indica (strain ATCC 9039 / DSM 1715 / NCIMB 8712): ispH, 4-hydroxy-3-methylbut-2-enyl diphosphate reductase (B2IED0; by sequence model)
- Bifidobacterium longum (strain NCC 2705): ispH, 4-hydroxy-3-methylbut-2-enyl diphosphate reductase (Q8G4L8; by sequence model)
- Blochmanniella pennsylvanica (strain BPEN): ispH, 4-hydroxy-3-methylbut-2-enyl diphosphate reductase (Q493S1; by sequence model)
- Bordetella bronchiseptica (strain ATCC BAA-588 / NCTC 13252 / RB50) (Alcaligenes bronchisepticus): ispH, 4-hydroxy-3-methylbut-2-enyl diphosphate reductase (Q7WHF2; by sequence model)
- Bordetella parapertussis (strain 12822 / ATCC BAA-587 / NCTC 13253): ispH, 4-hydroxy-3-methylbut-2-enyl diphosphate reductase (Q7W9B4; by sequence model)
- Bordetella pertussis (strain Tohama I / ATCC BAA-589 / NCTC 13251): ispH, 4-hydroxy-3-methylbut-2-enyl diphosphate reductase (Q7VYS2; by sequence model)
- Botryococcus braunii (Green alga): HDR, 4-hydroxy-3-methylbut-2-enyl diphosphate reductase, chloroplastic (A0A2Z5WA18; curator inference; PMID:29725892)
- Bradyrhizobium diazoefficiens (strain JCM 10833 / BCRC 13528 / IAM 13628 / NBRC 14792 / USDA 110): ispH2, 4-hydroxy-3-methylbut-2-enyl diphosphate reductase 2 (Q89QW7; by sequence model); ispH1, 4-hydroxy-3-methylbut-2-enyl diphosphate reductase 1 (Q89UU5; by sequence model)
- Brevibacillus brevis (strain 47 / JCM 6285 / NBRC 100599): ispH, 4-hydroxy-3-methylbut-2-enyl diphosphate reductase (C0ZL73; by sequence model)
- Brucella abortus (strain S19): ispH, 4-hydroxy-3-methylbut-2-enyl diphosphate reductase (B2S9W9; by sequence model)
- Brucella abortus biovar 1 (strain 9-941): ispH, 4-hydroxy-3-methylbut-2-enyl diphosphate reductase (Q57EP6; by sequence model)
- Brucella anthropi (strain ATCC 49188 / DSM 6882 / CCUG 24695 / JCM 21032 / LMG 3331 / NBRC 15819 / NCTC 12168 / Alc 37) (Ochrobactrum anthropi): ispH, 4-hydroxy-3-methylbut-2-enyl diphosphate reductase (A6WWG6; by sequence model)
- Brucella melitensis biotype 1 (strain ATCC 23456 / CCUG 17765 / NCTC 10094 / 16M): ispH, 4-hydroxy-3-methylbut-2-enyl diphosphate reductase (Q8YFR1; by sequence model)
- Brucella suis biovar 1 (strain 1330): ispH, 4-hydroxy-3-methylbut-2-enyl diphosphate reductase (Q8G257; by sequence model)
- Buchnera aphidicola subsp. Acyrthosiphon pisum (strain 5A): ispH, 4-hydroxy-3-methylbut-2-enyl diphosphate reductase (B8D8U8; by sequence model)
- Buchnera aphidicola subsp. Acyrthosiphon pisum (strain APS) (Acyrthosiphon pisum symbiotic bacterium): ispH, 4-hydroxy-3-methylbut-2-enyl diphosphate reductase (P57247; by sequence model)
- Buchnera aphidicola subsp. Acyrthosiphon pisum (strain Tuc7): ispH, 4-hydroxy-3-methylbut-2-enyl diphosphate reductase (B8D752; by sequence model)
- Buchnera aphidicola subsp. Schizaphis graminum (strain Sg): ispH, 4-hydroxy-3-methylbut-2-enyl diphosphate reductase (Q8K9Z4; by sequence model)
- Burkholderia mallei (strain ATCC 23344): ispH1, 4-hydroxy-3-methylbut-2-enyl diphosphate reductase 1 (Q629Z7; by sequence model); ispH2, 4-hydroxy-3-methylbut-2-enyl diphosphate reductase 2 (Q62HM8; by sequence model)
- Burkholderia pseudomallei (strain 1026b): ispH, 4-hydroxy-3-methylbut-2-enyl diphosphate reductase (I1WW99; by sequence model)
- Burkholderia pseudomallei (strain K96243): ispH2, 4-hydroxy-3-methylbut-2-enyl diphosphate reductase 2 (P0DMK8; by sequence model); ispH1, 4-hydroxy-3-methylbut-2-enyl diphosphate reductase 1 (Q63WH0; by sequence model)
- Caldanaerobacter subterraneus subsp. tengcongensis (strain DSM 15242 / JCM 11007 / NBRC 100824 / MB4) (Thermoanaerobacter tengcongensis): ispH, 4-hydroxy-3-methylbut-2-enyl diphosphate reductase (Q8RA76; by sequence model)
- Campylobacter concisus (strain 13826): ispH, 4-hydroxy-3-methylbut-2-enyl diphosphate reductase (A7ZCD0; by sequence model)
- Campylobacter curvus (strain 525.92): ispH, 4-hydroxy-3-methylbut-2-enyl diphosphate reductase (A7GXB5; by sequence model)
- Campylobacter fetus subsp. fetus (strain 82-40): ispH, 4-hydroxy-3-methylbut-2-enyl diphosphate reductase (A0RQC4; by sequence model)
- Campylobacter hominis (strain ATCC BAA-381 / DSM 21671 / CCUG 45161 / LMG 19568 / NCTC 13146 / CH001A): ispH, 4-hydroxy-3-methylbut-2-enyl diphosphate reductase (A7I0N0; by sequence model)
- Campylobacter jejuni (strain RM1221): ispH, 4-hydroxy-3-methylbut-2-enyl diphosphate reductase (Q5HUR4; by sequence model)
- Campylobacter jejuni subsp. doylei (strain ATCC BAA-1458 / RM4099 / 269.97): ispH, 4-hydroxy-3-methylbut-2-enyl diphosphate reductase (A7H3F3; by sequence model)
- Campylobacter jejuni subsp. jejuni serotype O:2 (strain ATCC 700819 / NCTC 11168): ispH, 4-hydroxy-3-methylbut-2-enyl diphosphate reductase (P0C632; by sequence model)
- Campylobacter jejuni subsp. jejuni serotype O:23/36 (strain 81-176): ispH, 4-hydroxy-3-methylbut-2-enyl diphosphate reductase (A1VZM8; by sequence model)
- Campylobacter jejuni subsp. jejuni serotype O:6 (strain 81116 / NCTC 11828): ispH, 4-hydroxy-3-methylbut-2-enyl diphosphate reductase (A8FLU3; by sequence model)
- Campylobacter lari (strain RM2100 / D67 / ATCC BAA-1060): ispH, 4-hydroxy-3-methylbut-2-enyl diphosphate reductase (B9KD74; by sequence model)
- Cannabis sativa (Hemp) (Marijuana): HDR, 4-hydroxy-3-methylbut-2-enyl diphosphate reductase, chloroplastic (A0A7J6F8C5; physiological direction right-to-left; by similarity)
- Caulobacter vibrioides (strain ATCC 19089 / CIP 103742 / CB 15) (Caulobacter crescentus): ispH, 4-hydroxy-3-methylbut-2-enyl diphosphate reductase (Q9A345; by sequence model)
- Cereibacter sphaeroides (strain ATCC 17023 / DSM 158 / JCM 6121 / CCUG 31486 / LMG 2827 / NBRC 12203 / NCIMB 8253 / ATH 2.4.1.) (Rhodobacter sphaeroides): ispH, 4-hydroxy-3-methylbut-2-enyl diphosphate reductase (Q3J5X0; by sequence model)
- Cereibacter sphaeroides (strain ATCC 17025 / ATH 2.4.3) (Rhodobacter sphaeroides): ispH, 4-hydroxy-3-methylbut-2-enyl diphosphate reductase (A4WVQ4; by sequence model)
- Cereibacter sphaeroides (strain ATCC 17029 / ATH 2.4.9) (Rhodobacter sphaeroides): ispH, 4-hydroxy-3-methylbut-2-enyl diphosphate reductase (A3PGE9; by sequence model)
- Chelativorans sp. (strain BNC1): ispH, 4-hydroxy-3-methylbut-2-enyl diphosphate reductase (Q11KC7; by sequence model)
- Chlamydia abortus (strain DSM 27085 / S26/3) (Chlamydophila abortus): ispH, 4-hydroxy-3-methylbut-2-enyl diphosphate reductase (Q5L5D3; by sequence model)
- Chlamydia caviae (strain ATCC VR-813 / DSM 19441 / 03DC25 / GPIC) (Chlamydophila caviae): ispH, 4-hydroxy-3-methylbut-2-enyl diphosphate reductase (Q822D9; by sequence model)
- Chlamydia felis (strain Fe/C-56) (Chlamydophila felis): ispH, 4-hydroxy-3-methylbut-2-enyl diphosphate reductase (Q255J4; by sequence model)
- Chlamydia muridarum (strain MoPn / Nigg): ispH, 4-hydroxy-3-methylbut-2-enyl diphosphate reductase (Q9PL59; by sequence model)
- Chlamydia pneumoniae (Chlamydophila pneumoniae): ispH, 4-hydroxy-3-methylbut-2-enyl diphosphate reductase (Q9Z6P2; by sequence model)
- Chlamydia trachomatis serovar A (strain ATCC VR-571B / DSM 19440 / HAR-13): ispH, 4-hydroxy-3-methylbut-2-enyl diphosphate reductase (Q3KKH8; by sequence model)
- Chlamydia trachomatis serovar D (strain ATCC VR-885 / DSM 19411 / UW-3/Cx): ispH, 4-hydroxy-3-methylbut-2-enyl diphosphate reductase (O84867; by sequence model)
- Chlamydia trachomatis serovar L2 (strain ATCC VR-902B / DSM 19102 / 434/Bu): ispH, 4-hydroxy-3-methylbut-2-enyl diphosphate reductase (B0B991; by sequence model)
- Chlamydia trachomatis serovar L2b (strain UCH-1/proctitis): ispH, 4-hydroxy-3-methylbut-2-enyl diphosphate reductase (B0BAX0; by sequence model)
- Chlorobaculum parvum (strain DSM 263 / NCIMB 8327) (Chlorobium vibrioforme subsp. thiosulfatophilum): ispH, 4-hydroxy-3-methylbut-2-enyl diphosphate reductase (B3QQE0; by sequence model)
- Chlorobaculum tepidum (strain ATCC 49652 / DSM 12025 / NBRC 103806 / TLS) (Chlorobium tepidum): ispH, 4-hydroxy-3-methylbut-2-enyl diphosphate reductase (Q8KFN9; by sequence model)
- Chlorobium chlorochromatii (strain CaD3): ispH, 4-hydroxy-3-methylbut-2-enyl diphosphate reductase (Q3AT23; by sequence model)
- Chlorobium limicola (strain DSM 245 / NBRC 103803 / 6330): ispH, 4-hydroxy-3-methylbut-2-enyl diphosphate reductase (B3EFF5; by sequence model)
- Chlorobium luteolum (strain DSM 273 / BCRC 81028 / 2530) (Pelodictyon luteolum): ispH, 4-hydroxy-3-methylbut-2-enyl diphosphate reductase (Q3B241; by sequence model)
- Chlorobium phaeobacteroides (strain BS1): ispH, 4-hydroxy-3-methylbut-2-enyl diphosphate reductase (B3EM42; by sequence model)
- Chlorobium phaeobacteroides (strain DSM 266 / SMG 266 / 2430): ispH, 4-hydroxy-3-methylbut-2-enyl diphosphate reductase (A1BDJ5; by sequence model)
- Chlorobium phaeovibrioides (strain DSM 265 / 1930) (Prosthecochloris vibrioformis (strain DSM 265)): ispH, 4-hydroxy-3-methylbut-2-enyl diphosphate reductase (A4SGC0; by sequence model)
- Chloroherpeton thalassium (strain ATCC 35110 / GB-78): ispH, 4-hydroxy-3-methylbut-2-enyl diphosphate reductase (B3QSU2; by sequence model)
- Chromobacterium violaceum (strain ATCC 12472 / DSM 30191 / JCM 1249 / CCUG 213 / NBRC 12614 / NCIMB 9131 / NCTC 9757 / MK): ispH, 4-hydroxy-3-methylbut-2-enyl diphosphate reductase (Q7NS59; by sequence model)
- Chromohalobacter israelensis (strain ATCC BAA-138 / DSM 3043 / CIP 106854 / NCIMB 13768 / 1H11) (Chromohalobacter salexigens): ispH, 4-hydroxy-3-methylbut-2-enyl diphosphate reductase (Q1R0B2; by sequence model)
- Citrifermentans bemidjiense (strain ATCC BAA-1014 / DSM 16622 / JCM 12645 / Bem) (Geobacter bemidjiensis): ispH, 4-hydroxy-3-methylbut-2-enyl diphosphate reductase (B5E9S9; by sequence model)
- Citrobacter koseri (strain ATCC BAA-895 / CDC 4225-83 / SGSC4696): ispH, 4-hydroxy-3-methylbut-2-enyl diphosphate reductase (A8ALT3; by sequence model)
- Clostridioides difficile (strain 630) (Peptoclostridium difficile): ispH, 4-hydroxy-3-methylbut-2-enyl diphosphate reductase (Q187C6; by sequence model)
- Clostridium acetobutylicum (strain ATCC 824 / DSM 792 / JCM 1419 / IAM 19013 / LMG 5710 / NBRC 13948 / NRRL B-527 / VKM B-1787 / 2291 / W): ispH, 4-hydroxy-3-methylbut-2-enyl diphosphate reductase (Q97I09; by sequence model)
- Clostridium perfringens (strain 13 / Type A): ispH, 4-hydroxy-3-methylbut-2-enyl diphosphate reductase (P58675; by sequence model)
- Clostridium perfringens (strain ATCC 13124 / DSM 756 / JCM 1290 / NCIMB 6125 / NCTC 8237 / Type A): ispH, 4-hydroxy-3-methylbut-2-enyl diphosphate reductase (Q0TRF3; by sequence model)
- Clostridium perfringens (strain SM101 / Type A): ispH, 4-hydroxy-3-methylbut-2-enyl diphosphate reductase (Q0STT3; by sequence model)
- Clostridium tetani (strain Massachusetts / E88): ispH, 4-hydroxy-3-methylbut-2-enyl diphosphate reductase (Q895G2; by sequence model)
- Colwellia psychrerythraea (strain 34H / ATCC BAA-681) (Vibrio psychroerythus): ispH, 4-hydroxy-3-methylbut-2-enyl diphosphate reductase (Q486R1; by sequence model)
- Corynebacterium diphtheriae (strain ATCC 700971 / NCTC 13129 / Biotype gravis): ispH, 4-hydroxy-3-methylbut-2-enyl diphosphate reductase (Q6NI36; by sequence model)
- Corynebacterium efficiens (strain DSM 44549 / YS-314 / AJ 12310 / JCM 11189 / NBRC 100395): ispH, 4-hydroxy-3-methylbut-2-enyl diphosphate reductase (Q8FQP0; by sequence model)
- Corynebacterium glutamicum (strain ATCC 13032 / DSM 20300 / JCM 1318 / BCRC 11384 / CCUG 27702 / LMG 3730 / NBRC 12168 / NCIMB 10025 / NRRL B-2784 / 534): ispH, 4-hydroxy-3-methylbut-2-enyl diphosphate reductase (Q8NRM2; by sequence model)
- Corynebacterium glutamicum (strain R): ispH, 4-hydroxy-3-methylbut-2-enyl diphosphate reductase (A4QCY9; by sequence model)
- Crocosphaera subtropica (strain ATCC 51142 / BH68) (Cyanothece sp. (strain ATCC 51142)): ispH, 4-hydroxy-3-methylbut-2-enyl diphosphate reductase (B1WTZ2; by sequence model)
- Cronobacter sakazakii (strain ATCC BAA-894) (Enterobacter sakazakii): ispH, 4-hydroxy-3-methylbut-2-enyl diphosphate reductase (A7MIM0; by sequence model)
- Cutibacterium acnes (strain DSM 16379 / KPA171202) (Propionibacterium acnes): ispH, 4-hydroxy-3-methylbut-2-enyl diphosphate reductase (Q6AA89; by sequence model)
- Cyanothece sp. (strain PCC 7425 / ATCC 29141): ispH, 4-hydroxy-3-methylbut-2-enyl diphosphate reductase (B8HWD3; by sequence model)
- Cytophaga hutchinsonii (strain ATCC 33406 / DSM 1761 / CIP 103989 / NBRC 15051 / NCIMB 9469 / D465): ispH, 4-hydroxy-3-methylbut-2-enyl diphosphate reductase (Q11YY5; by sequence model)
- Dechloromonas aromatica (strain RCB): ispH, 4-hydroxy-3-methylbut-2-enyl diphosphate reductase (Q47BK8; by sequence model)
- Dehalococcoides mccartyi (strain ATCC BAA-2100 / JCM 16839 / KCTC 5957 / BAV1): ispH, 4-hydroxy-3-methylbut-2-enyl diphosphate reductase (A5FPY7; by sequence model)
- Dehalococcoides mccartyi (strain ATCC BAA-2266 / KCTC 15142 / 195) (Dehalococcoides ethenogenes (strain 195)): ispH, 4-hydroxy-3-methylbut-2-enyl diphosphate reductase (Q3Z6U4; by sequence model)
- Dehalococcoides mccartyi (strain CBDB1): ispH, 4-hydroxy-3-methylbut-2-enyl diphosphate reductase (Q3ZYL6; by sequence model)
- Deinococcus radiodurans (strain ATCC 13939 / DSM 20539 / JCM 16871 / CCUG 27074 / LMG 4051 / NBRC 15346 / NCIMB 9279 / VKM B-1422 / R1): ispH, 4-hydroxy-3-methylbut-2-enyl diphosphate reductase (Q9RSG0; by sequence model)
- Desulfotalea psychrophila (strain LSv54 / DSM 12343): ispH, 4-hydroxy-3-methylbut-2-enyl diphosphate reductase (Q6AL80; by sequence model)
- Desulfovibrio desulfuricans (strain ATCC 27774 / DSM 6949 / MB): ispH, 4-hydroxy-3-methylbut-2-enyl diphosphate reductase (B8J3G9; by sequence model)
- Dictyoglomus thermophilum (strain ATCC 35947 / DSM 3960 / H-6-12): ispH, 4-hydroxy-3-methylbut-2-enyl diphosphate reductase (B5YEC2; by sequence model)
- Dictyoglomus turgidum (strain DSM 6724 / Z-1310): ispH, 4-hydroxy-3-methylbut-2-enyl diphosphate reductase (B8E2T7; by sequence model)
- Dinoroseobacter shibae (strain DSM 16493 / NCIMB 14021 / DFL 12): ispH, 4-hydroxy-3-methylbut-2-enyl diphosphate reductase (A8LLC7; by sequence model)
- Ectopseudomonas mendocina (strain ymp) (Pseudomonas mendocina): ispH, 4-hydroxy-3-methylbut-2-enyl diphosphate reductase (A4XQV8; by sequence model)
- Edwardsiella ictaluri (strain 93-146): ispH, 4-hydroxy-3-methylbut-2-enyl diphosphate reductase (C5B7M7; by sequence model)
- Ehrlichia ruminantium (strain Gardel): ispH, 4-hydroxy-3-methylbut-2-enyl diphosphate reductase (Q5FFL5; by sequence model)
- Ehrlichia ruminantium (strain Welgevonden): ispH, 4-hydroxy-3-methylbut-2-enyl diphosphate reductase (Q5HB13; by sequence model)
- Ehrlichia sennetsu (strain ATCC VR-367 / Miyayama) (Neorickettsia sennetsu): ispH, 4-hydroxy-3-methylbut-2-enyl diphosphate reductase (Q2GDX3; by sequence model)
- Enterobacter sp. (strain 638): ispH, 4-hydroxy-3-methylbut-2-enyl diphosphate reductase (A4W6E4; by sequence model)
- Erwinia tasmaniensis (strain DSM 17950 / CFBP 7177 / CIP 109463 / NCPPB 4357 / Et1/99): ispH, 4-hydroxy-3-methylbut-2-enyl diphosphate reductase (B2VH04; by sequence model)
- Escherichia coli (strain 55989 / EAEC): ispH, 4-hydroxy-3-methylbut-2-enyl diphosphate reductase (B7L4F1; by sequence model)
- Escherichia coli (strain ATCC 8739 / DSM 1576 / NBRC 3972 / NCIMB 8545 / WDCM 00012 / Crooks): ispH, 4-hydroxy-3-methylbut-2-enyl diphosphate reductase (B1IRE6; by sequence model)
- Escherichia coli (strain K12 / DH10B): ispH, 4-hydroxy-3-methylbut-2-enyl diphosphate reductase (B1XBF4; by sequence model)
- Escherichia coli (strain K12 / MC4100 / BW2952): ispH, 4-hydroxy-3-methylbut-2-enyl diphosphate reductase (C4ZPV5; by sequence model)
- Escherichia coli (strain SE11): ispH, 4-hydroxy-3-methylbut-2-enyl diphosphate reductase (B6HYX7; by sequence model)
- Escherichia coli (strain SMS-3-5 / SECEC): ispH, 4-hydroxy-3-methylbut-2-enyl diphosphate reductase (B1LFV9; by sequence model)
- Escherichia coli (strain UTI89 / UPEC): ispH, 4-hydroxy-3-methylbut-2-enyl diphosphate reductase (Q1RGH3; by sequence model)
- Escherichia coli O127:H6 (strain E2348/69 / EPEC): ispH, 4-hydroxy-3-methylbut-2-enyl diphosphate reductase (B7UI74; by sequence model)
- Escherichia coli O139:H28 (strain E24377A / ETEC): ispH, 4-hydroxy-3-methylbut-2-enyl diphosphate reductase (A7ZHB8; by sequence model)
- Escherichia coli O157:H7: ispH, 4-hydroxy-3-methylbut-2-enyl diphosphate reductase (P62625; by sequence model)
- Escherichia coli O157:H7 (strain EC4115 / EHEC): ispH, 4-hydroxy-3-methylbut-2-enyl diphosphate reductase (B5YYC1; by sequence model)
- Escherichia coli O17:K52:H18 (strain UMN026 / ExPEC): ispH, 4-hydroxy-3-methylbut-2-enyl diphosphate reductase (B7N7Q3; by sequence model)
- Escherichia coli O1:K1 / APEC: ispH, 4-hydroxy-3-methylbut-2-enyl diphosphate reductase (A1A777; by sequence model)
- Escherichia coli O45:K1 (strain S88 / ExPEC): ispH, 4-hydroxy-3-methylbut-2-enyl diphosphate reductase (B7MAE9; by sequence model)
- Escherichia coli O6:H1 (strain CFT073 / ATCC 700928 / UPEC): ispH, 4-hydroxy-3-methylbut-2-enyl diphosphate reductase (P62624; by sequence model)
- Escherichia coli O6:K15:H31 (strain 536 / UPEC): ispH, 4-hydroxy-3-methylbut-2-enyl diphosphate reductase (Q0TLW2; by sequence model)
- Escherichia coli O7:K1 (strain IAI39 / ExPEC): ispH, 4-hydroxy-3-methylbut-2-enyl diphosphate reductase (B7NHD3; by sequence model)
- Escherichia coli O8 (strain IAI1): ispH, 4-hydroxy-3-methylbut-2-enyl diphosphate reductase (B7M0C5; by sequence model)
- Escherichia coli O81 (strain ED1a): ispH, 4-hydroxy-3-methylbut-2-enyl diphosphate reductase (B7MNN4; by sequence model)
- Escherichia coli O9:H4 (strain HS): ispH, 4-hydroxy-3-methylbut-2-enyl diphosphate reductase (A7ZVX7; by sequence model)
- Escherichia fergusonii (strain ATCC 35469 / DSM 13698 / CCUG 18766 / IAM 14443 / JCM 21226 / LMG 7866 / NBRC 102419 / NCTC 12128 / CDC 0568-73): ispH, 4-hydroxy-3-methylbut-2-enyl diphosphate reductase (B7LVN5; by sequence model)
- Exiguobacterium artemiae (strain DSM 17290 / CCUG 55495 / CIP 109462 / JCM 13490 / 255-15) (Exiguobacterium sibiricum): ispH, 4-hydroxy-3-methylbut-2-enyl diphosphate reductase (B1YL84; by sequence model)
- Exiguobacterium sp. (strain ATCC BAA-1283 / AT1b): ispH, 4-hydroxy-3-methylbut-2-enyl diphosphate reductase (C4L3Z5; by sequence model)
- Francisella philomiragia subsp. philomiragia (strain ATCC 25017 / CCUG 19701 / FSC 153 / O#319-036): ispH, 4-hydroxy-3-methylbut-2-enyl diphosphate reductase (B0U064; by sequence model)
- Francisella tularensis subsp. holarctica (strain FTNF002-00 / FTA): ispH, 4-hydroxy-3-methylbut-2-enyl diphosphate reductase (A7NA22; by sequence model)
- Francisella tularensis subsp. holarctica (strain LVS): ispH, 4-hydroxy-3-methylbut-2-enyl diphosphate reductase (Q2A587; by sequence model)
- Francisella tularensis subsp. holarctica (strain OSU18): ispH, 4-hydroxy-3-methylbut-2-enyl diphosphate reductase (Q0BNK1; by sequence model)
- Francisella tularensis subsp. mediasiatica (strain FSC147): ispH, 4-hydroxy-3-methylbut-2-enyl diphosphate reductase (B2SES8; by sequence model)
- Francisella tularensis subsp. novicida (strain ATCC 15482 / CCUG 33449 / U112): ispH, 4-hydroxy-3-methylbut-2-enyl diphosphate reductase (A0Q4T9; by sequence model)
- Francisella tularensis subsp. tularensis (strain FSC 198): ispH, 4-hydroxy-3-methylbut-2-enyl diphosphate reductase (Q14I06; by sequence model)
- Francisella tularensis subsp. tularensis (strain SCHU S4 / Schu 4): ispH, 4-hydroxy-3-methylbut-2-enyl diphosphate reductase (Q5NGK4; by sequence model)
- Francisella tularensis subsp. tularensis (strain WY96-3418): ispH, 4-hydroxy-3-methylbut-2-enyl diphosphate reductase (A4IYW2; by sequence model)
- Fusobacterium nucleatum subsp. nucleatum (strain ATCC 25586 / DSM 15643 / BCRC 10681 / CIP 101130 / JCM 8532 / KCTC 2640 / LMG 13131 / VPI 4355): ispH, 4-hydroxy-3-methylbut-2-enyl diphosphate reductase (Q8RI52; by sequence model)
- Geobacillus kaustophilus (strain HTA426): ispH, 4-hydroxy-3-methylbut-2-enyl diphosphate reductase (Q5KX24; by sequence model)
- Geobacillus sp. (strain WCH70): ispH, 4-hydroxy-3-methylbut-2-enyl diphosphate reductase (C5D4R3; by sequence model)
- Geobacillus thermodenitrificans (strain NG80-2): ispH, 4-hydroxy-3-methylbut-2-enyl diphosphate reductase (A4IR05; by sequence model)
- Geobacter metallireducens (strain ATCC 53774 / DSM 7210 / GS-15): ispH, 4-hydroxy-3-methylbut-2-enyl diphosphate reductase (Q39XB6; by sequence model)
- Geobacter sp. (strain M21): ispH, 4-hydroxy-3-methylbut-2-enyl diphosphate reductase (C6E2B3; by sequence model)
- Geobacter sulfurreducens (strain ATCC 51573 / DSM 12127 / PCA): ispH, 4-hydroxy-3-methylbut-2-enyl diphosphate reductase (Q749Y8; by sequence model)
- Geotalea daltonii (strain DSM 22248 / JCM 15807 / FRC-32) (Geobacter daltonii): ispH, 4-hydroxy-3-methylbut-2-enyl diphosphate reductase (B9LZG4; by sequence model)
- Geotalea uraniireducens (strain Rf4) (Geobacter uraniireducens): ispH, 4-hydroxy-3-methylbut-2-enyl diphosphate reductase (A5GE10; by sequence model)
- Glaesserella parasuis serovar 5 (strain SH0165) (Haemophilus parasuis): ispH, 4-hydroxy-3-methylbut-2-enyl diphosphate reductase (B8F6E6; by sequence model)
- Gloeobacter violaceus (strain ATCC 29082 / PCC 7421): ispH, 4-hydroxy-3-methylbut-2-enyl diphosphate reductase (Q7NG74; by sequence model)
- Gloeothece citriformis (strain PCC 7424) (Cyanothece sp. (strain PCC 7424)): ispH, 4-hydroxy-3-methylbut-2-enyl diphosphate reductase (B7KEG3; by sequence model)
- Gluconobacter oxydans (strain 621H) (Gluconobacter suboxydans): ispH, 4-hydroxy-3-methylbut-2-enyl diphosphate reductase (Q5FUH7; by sequence model)
- Haemophilus ducreyi (strain 35000HP / ATCC 700724): ispH, 4-hydroxy-3-methylbut-2-enyl diphosphate reductase (Q7VPK4; by sequence model)
- Haemophilus influenzae (strain 86-028NP): ispH, 4-hydroxy-3-methylbut-2-enyl diphosphate reductase (Q4QLQ5; by sequence model)
- Haemophilus influenzae (strain ATCC 51907 / DSM 11121 / KW20 / Rd): ispH, 4-hydroxy-3-methylbut-2-enyl diphosphate reductase (P44976; by sequence model)
- Haemophilus influenzae (strain PittEE): ispH, 4-hydroxy-3-methylbut-2-enyl diphosphate reductase (A5UD69; by sequence model)
- Haemophilus influenzae (strain PittGG): ispH, 4-hydroxy-3-methylbut-2-enyl diphosphate reductase (A5UID9; by sequence model)
- Hahella chejuensis (strain KCTC 2396): ispH, 4-hydroxy-3-methylbut-2-enyl diphosphate reductase (Q2S9U2; by sequence model)
- Halalkalibacterium halodurans (strain ATCC BAA-125 / DSM 18197 / FERM 7344 / JCM 9153 / C-125) (Bacillus halodurans): ispH, 4-hydroxy-3-methylbut-2-enyl diphosphate reductase (Q9KD37; by sequence model)
- Hamiltonella defensa subsp. Acyrthosiphon pisum (strain 5AT): ispH, 4-hydroxy-3-methylbut-2-enyl diphosphate reductase (C4K4R2; by sequence model)
- Helicobacter hepaticus (strain ATCC 51449 / 3B1): ispH, 4-hydroxy-3-methylbut-2-enyl diphosphate reductase (Q7VJV5; by sequence model)
- Helicobacter pylori (strain ATCC 700392 / 26695) (Campylobacter pylori): ispH, 4-hydroxy-3-methylbut-2-enyl diphosphate reductase (P65185; by sequence model)
- Helicobacter pylori (strain HPAG1): ispH, 4-hydroxy-3-methylbut-2-enyl diphosphate reductase (Q1CSL3; by sequence model)
- Helicobacter pylori (strain J99 / ATCC 700824) (Campylobacter pylori J99): ispH, 4-hydroxy-3-methylbut-2-enyl diphosphate reductase (P65186; by sequence model)
